The asparagine biosynthesis pathway
Automation of gene assignments to metabolic pathways using high-throughput expression data. Liviu Popescu, et al. BMC Bioinformatics. 2005;6:217-217. PMC1239907, F6

The asparagine biosynthesis pathway. See Figure 2 for description. Both ASN1 and ASN2 are correlated with AAT2 but are anti-correlated with AAT1 (selected pairwise similarities are shown). The later is localized to a different cellular compartment than the others, and is likely to be involved in other pathways (see text for details).

Possible Homo sapiens genes, matched automatically to the figure's text: MFAP1
